cardiospermin
Rattus norvegicus, Comparative Toxicogenomics Database, MeSH C560045

Effects on cell and tissue processes:
- [Copper Sulfate affects regulation of metabolic process] which results in decreased abundance of cardiospermin, in Feces (PMID 32027963)
